RHEA:79491: (R)-lactate(in) + citrate(out) = (R)-lactate(out) + citrate(in)

Participants:
- (R)-lactate (inside): CHEBI:16004; formula C3H5O3, charge -1; SMILES C[C@@H](O)C(=O)[O-]
- citrate [citrate(3−)] (outside): CHEBI:16947; formula C6H5O7, charge -3; SMILES O=C([O-])CC(O)(CC(=O)[O-])C(=O)[O-]
- (R)-lactate (outside): CHEBI:16004; formula C3H5O3, charge -1; SMILES C[C@@H](O)C(=O)[O-]
- citrate [citrate(3−)] (inside): CHEBI:16947; formula C6H5O7, charge -3; SMILES O=C([O-])CC(O)(CC(=O)[O-])C(=O)[O-]
Reaction SMILES (left to right): C[C@@H](O)C(=O)[O-].O=C([O-])CC(O)(CC(=O)[O-])C(=O)[O-]>>C[C@@H](O)C(=O)[O-].O=C([O-])CC(O)(CC(=O)[O-])C(=O)[O-]
Status: approved, transport across a membrane, chemically balanced.

Enzymes curated in Swiss-Prot (2 proteins, 2 organisms):
- Lactococcus lactis subsp. lactis (Streptococcus lactis): citP, Citrate transporter CitP (P21608; physiological direction left-to-right; experimental; PMID:9572922, PMID:10049375)
- Leuconostoc mesenteroides subsp. mesenteroides: citP, Citrate transporter CitP (Q48769; physiological direction left-to-right; experimental; PMID:7592702, PMID:8636016, PMID:9572922)

Literature: PMID:7592702
